Target: COX11
Organism: Homo sapiens
Identifier: Q9Y6N1
Protein name: Cytochrome c oxidase assembly protein COX11, mitochondrial

Regulation collected from pathway and interaction resources:
1. AR (Androgen receptor) regulates transcription of COX11 [HTRIdb; PMID 20610535]

Intercellular roles and location: intracellular, transmembrane, transmembrane predicted